Text mining of the figure suggests these Homo sapiens genes: CX3CR1, CXCR5, CD69, SLAMF6, GZMB, LAG3, TOX, RUNX3, PRF1

Caption: The differentiation pathway of exhausted T cells and tissue-resident memory T cells in the tumor microenvironment. (A) Upon activation, precursor exhausted T (TEX) cells expressing the surface molecules SLAMF6, CXCR5 and CD69 and the transcription factors TCF-1 and T-BET migrate from the T cell zones of the secondary lymphoid organs (SLO) towards the tumor microenvironment (TME). (B) In the TME, precursor TEX differentiate into terminal TEX, which express the transcription factors TOX, BLIMP-1, Eomes and NR4A, and have an impaired ability to produce cytokines (e.g., IFN-γ, TNF-α and IL-2), but an increased production of cytotoxic molecules (e.g., granzyme B). Terminal TEX also upregulate the expression of inhibitory receptors, such as PD-1, CTLA-4, LAG-3 and TIM-3. Precursor TEX may also give rise to intratumoral tissue-resident memory T (TRM) cells expressing the transcription factors BLIMP-1, HOBIT and RUNX3 and the extracellular molecules CD69, CD103 and CD49a. Similar to terminal TEX, TRM upregulate inhibitory receptors and downregulate cytokine responses. In contrast, TRM appear to maintain expression of cytotoxic molecules. Abbreviations: BLIMP-1, B lymphocyte-induced maturation protein 1; CTLA-4, cytotoxic T-lymphocyte-associated protein 4; CX3CR1, CX3C chemokine receptor 1; CXCR5, C-X-C chemokine receptor type 5; GZMB, granzyme B; HOBIT, homolog of Blimp-1 in T cells; IFN-γ, interferon gamma; IL-2, interleukin 2; LAG-3, lymphocyte-activation gene 3; NR4A, nuclear hormone receptor 4A; PD-1, programmed cell death protein 1; PRF1, perforin 1; RUNX3, runt-related transcription factor 3; SLAMF6, SLAM family member 6; T-BET, T-box transcription factor 21; TCF-1, T-cell factor 1; TIM-3, T-cell immunoglobulin and mucin domain 3; TNF-α, tumor necrosis factor alpha; TOX, thymocyte selection-associated high-mobility group box protein.
Paper: The Potential of Tissue-Resident Memory T Cells for Adoptive Immunotherapy against Cancer. Ammarina Beumer-Chuwonpad, et al. Cells. 2021 Sep;10(9):2234. PMC8465847, F1
Pathway figure: Potential of Tissue-Resident Memory T Cells for Adoptive Immunotherapy against Cancer
